Tamoxifen
Chrysemys picta, Comparative Toxicogenomics Database, MeSH D013629

Interactions in context:
- Tamoxifen binds to and results in decreased activity of ESR1 protein (PMID 33049310)
